Reaction catalysed:
- L-xylulose + ATP = L-xylulose 5-phosphate + ADP + H(+)
Rhea reactions: L-xylulose + ATP = L-xylulose 5-phosphate + ADP + H(+) (RHEA:18869)

Swiss-Prot proteins (3 in 3 organisms):
- Escherichia coli (strain K12): lyx (P37677)
- Haemophilus influenzae (strain ATCC 51907 / DSM 11121 / KW20 / Rd): lyx (P44991)
- Pasteurella multocida (strain Pm70): lyx (P57928)

This is EC 2.7.1.53, L-xylulokinase.
Other names: L-xylulose kinase
Class: Transferases (EC 2.-.-.-) > Transferring phosphorus-containing groups (EC 2.7.-.-) > Phosphotransferases with an alcohol group as acceptor (EC 2.7.1.-)
